Ethylene biosynthesis via S-adenosyl-L-methionine: steps and enzymes across species

Class: Alkene biosynthesis. Curated in 24 organisms.

Sub-pathway: ethylene from S-adenosyl-L-methionine
Step 1 of 2:
- 1-aminocyclopropane-1-carboxylate synthase 2 (EC 4.4.1.14), 4 proteins: S-adenosyl-L-methionine = 1-aminocyclopropane-1-carboxylate + S-methyl-5'-thioadenosine + H(+)
- 1-aminocyclopropane-1-carboxylate synthase 1 (EC 4.4.1.14), 4 proteins: S-adenosyl-L-methionine = 1-aminocyclopropane-1-carboxylate + S-methyl-5'-thioadenosine + H(+)
- 1-aminocyclopropane-1-carboxylate synthase (EC 4.4.1.14), 4 proteins: S-adenosyl-L-methionine = 1-aminocyclopropane-1-carboxylate + S-methyl-5'-thioadenosine + H(+)
- 1-aminocyclopropane-1-carboxylate synthase 4 (EC 4.4.1.14), 3 proteins: S-adenosyl-L-methionine = 1-aminocyclopropane-1-carboxylate + S-methyl-5'-thioadenosine + H(+)
- 1-aminocyclopropane-1-carboxylate synthase 5 (EC 4.4.1.14), 2 proteins: S-adenosyl-L-methionine = 1-aminocyclopropane-1-carboxylate + S-methyl-5'-thioadenosine + H(+)
- 1-aminocyclopropane-1-carboxylate synthase 6 (EC 4.4.1.14), 2 proteins: S-adenosyl-L-methionine = 1-aminocyclopropane-1-carboxylate + S-methyl-5'-thioadenosine + H(+)
- 1-aminocyclopropane-1-carboxylate synthase 3 (EC 4.4.1.14), 2 proteins: S-adenosyl-L-methionine = 1-aminocyclopropane-1-carboxylate + S-methyl-5'-thioadenosine + H(+)
- 1-aminocyclopropane-1-carboxylate synthase 11 (EC 4.4.1.14), 1 protein: S-adenosyl-L-methionine = 1-aminocyclopropane-1-carboxylate + S-methyl-5'-thioadenosine + H(+)
- 1-aminocyclopropane-1-carboxylate synthase 7 (EC 4.4.1.14), 1 protein: S-adenosyl-L-methionine = 1-aminocyclopropane-1-carboxylate + S-methyl-5'-thioadenosine + H(+)
- 1-aminocyclopropane-1-carboxylate synthase 8 (EC 4.4.1.14), 1 protein: S-adenosyl-L-methionine = 1-aminocyclopropane-1-carboxylate + S-methyl-5'-thioadenosine + H(+)
- 1-aminocyclopropane-1-carboxylate synthase 9 (EC 4.4.1.14), 1 protein: S-adenosyl-L-methionine = 1-aminocyclopropane-1-carboxylate + S-methyl-5'-thioadenosine + H(+)
- 1-aminocyclopropane-1-carboxylate synthase CMW33 (EC 4.4.1.14), 1 protein: S-adenosyl-L-methionine = 1-aminocyclopropane-1-carboxylate + S-methyl-5'-thioadenosine + H(+)
- 1-aminocyclopropane-1-carboxylate synthase CMA101 (EC 4.4.1.14), 1 protein: S-adenosyl-L-methionine = 1-aminocyclopropane-1-carboxylate + S-methyl-5'-thioadenosine + H(+)
- 1-aminocyclopropane-1-carboxylate synthase (EC 1.4.-.-, 4.4.1.14), 1 protein: S-adenosyl-L-methionine = 1-aminocyclopropane-1-carboxylate + S-methyl-5'-thioadenosine + H(+); (2S)-2-amino-3-butenoate + H2O = 2-oxobutanoate + NH4(+)
Step 2 of 2:
- 1-aminocyclopropane-1-carboxylate oxidase (EC 1.14.17.4), 11 proteins: 1-aminocyclopropane-1-carboxylate + L-ascorbate + O2 = ethene + L-dehydroascorbate + hydrogen cyanide + CO2 + 2 H2O
- 1-aminocyclopropane-1-carboxylate oxidase 1 (EC 1.14.17.4), 8 proteins: 1-aminocyclopropane-1-carboxylate + L-ascorbate + O2 = ethene + L-dehydroascorbate + hydrogen cyanide + CO2 + 2 H2O
- 1-aminocyclopropane-1-carboxylate oxidase 2 (EC 1.14.17.4), 4 proteins: 1-aminocyclopropane-1-carboxylate + L-ascorbate + O2 = ethene + L-dehydroascorbate + hydrogen cyanide + CO2 + 2 H2O
- 1-aminocyclopropane-1-carboxylate oxidase 4 (EC 1.14.17.4), 3 proteins: 1-aminocyclopropane-1-carboxylate + L-ascorbate + O2 = ethene + L-dehydroascorbate + hydrogen cyanide + CO2 + 2 H2O
- 1-aminocyclopropane-1-carboxylate oxidase 3 (EC 1.14.17.4), 3 proteins: 1-aminocyclopropane-1-carboxylate + L-ascorbate + O2 = ethene + L-dehydroascorbate + hydrogen cyanide + CO2 + 2 H2O
- 1-aminocyclopropane-1-carboxylate oxidase 5 (EC 1.14.17.4), 1 protein: 1-aminocyclopropane-1-carboxylate + L-ascorbate + O2 = ethene + L-dehydroascorbate + hydrogen cyanide + CO2 + 2 H2O
- Probable 1-aminocyclopropane-1-carboxylate oxidase (EC 1.14.17.4), 1 protein: 1-aminocyclopropane-1-carboxylate + L-ascorbate + O2 = ethene + L-dehydroascorbate + hydrogen cyanide + CO2 + 2 H2O
